Polypeptide chain elongation in Geobacillus thermodenitrificans (strain NG80-2)

Class: Protein biosynthesis

Member: Elongation factor P, gene efp (GTNG_2341), UniProt A4IQT4
  Location: Cytoplasm
  Function: Involved in peptide bond synthesis. Stimulates efficient translation and peptide-bond synthesis on native or reconstituted 70S ribosomes in vitro. Probably functions indirectly by altering the affinity of the ribosome for aminoacyl-tRNA, thus increasing their reactivity as acceptors for peptidyl transferase.
  Evidence for the pathway: by sequence model
